Drug: Bamipine (INN)
KEGG drug D07197

Properties
- Formula: C19H24N2
- Exact mass: 280.1939
- Mol weight: 280.41

Efficacy
- Antiallergic, H1 receptor antagonist

Targets
- HRH1

Pathways of the targets
- Calcium signaling pathway (hsa04020)
- Neuroactive ligand-receptor interaction (hsa04080)

Interactions
- Drug interaction

Class
- Anti-allergic agent
- DG01557  Histamine receptor antagonist
- DG01482  Histamine receptor H1 antagonist

Classification
- Anatomical Therapeutic Chemical (ATC) classification > D DERMATOLOGICALS > D04 ANTIPRURITICS, INCL. ANTIHISTAMINES, ANESTHETICS, ETC. > D04A ANTIPRURITICS, INCL. ANTIHISTAMINES, ANESTHETICS, ETC. > D04AA Antihistamines for topical use > D04AA15 Bamipine
- Anatomical Therapeutic Chemical (ATC) classification > R RESPIRATORY SYSTEM > R06 ANTIHISTAMINES FOR SYSTEMIC USE > R06A ANTIHISTAMINES FOR SYSTEMIC USE > R06AX Other antihistamines for systemic use > R06AX01 Bamipine
- Drug groups > Anti-allergic agent > DG01557  Histamine receptor antagonist > DG01482  Histamine receptor H1 antagonist > DG00388  Bamipine
- Target-based classification of drugs > G Protein-coupled receptors > Rhodopsin family > Histamine > HRH1

Comment
- ATC code: D04AA15 R06AX01
- Chemical structure group: DG00388

Cross-references
- CAS: 4945-47-5
- PubChem: 51091535
- LigandBox: D07197
- J-GLOBAL: J8.788B
